Pathway figure: BRAF vs RAS oncogenes: are mutations of the same pathway equal? differential signalling and therapeutic implications
Paper: BRAF vs RAS oncogenes: are mutations of the same pathway equal? differential signalling and therapeutic implications. Eftychia Oikonomou, et al. Oncotarget. 2014 Dec;5(23):11752-11777. PMC4322985, F3
Text mining of the figure suggests these Homo sapiens genes: HRAS, MAPK3, MAP2K2, MAPK1, MAP2K1, KRAS, NRAS

Caption: . Mutant KRAS can induce either BRAF/BRAF or BRAF-CRAF dimerization of wild type proteins.
